2,2',4,4'-tetrabromodiphenyl ether (part 3 of 3)
Mus musculus, Comparative Toxicogenomics Database, MeSH C511295

- [Flame Retardants results in increased abundance of 2,2',4,4'-tetrabromodiphenyl ether] which results in decreased expression of SLCO3A1 mRNA (PMID 38995820)
- [Flame Retardants results in increased abundance of 2,2',4,4'-tetrabromodiphenyl ether] which results in increased expression of SLF2 mRNA (PMID 38995820)
- [Flame Retardants results in increased abundance of 2,2',4,4'-tetrabromodiphenyl ether] which results in decreased expression of SMPD3 mRNA (PMID 38995820)
- [Flame Retardants results in increased abundance of 2,2',4,4'-tetrabromodiphenyl ether] which results in increased expression of SMURF1 mRNA (PMID 38995820)
- [Flame Retardants results in increased abundance of 2,2',4,4'-tetrabromodiphenyl ether] which results in increased expression of SMYD3 mRNA (PMID 38995820)
- [Flame Retardants results in increased abundance of 2,2',4,4'-tetrabromodiphenyl ether] which results in decreased expression of SNAI1 mRNA (PMID 38995820)
- [Flame Retardants results in increased abundance of 2,2',4,4'-tetrabromodiphenyl ether] which results in decreased expression of SOCS5 mRNA (PMID 38995820)
- [Flame Retardants results in increased abundance of 2,2',4,4'-tetrabromodiphenyl ether] which results in increased expression of SORD mRNA (PMID 38995820)
- [Flame Retardants results in increased abundance of 2,2',4,4'-tetrabromodiphenyl ether] which results in decreased expression of SPARC mRNA (PMID 38995820)
- [Flame Retardants results in increased abundance of 2,2',4,4'-tetrabromodiphenyl ether] which results in increased expression of SPG11 mRNA (PMID 38995820)
- [Flame Retardants results in increased abundance of 2,2',4,4'-tetrabromodiphenyl ether] which results in decreased expression of SPON2 mRNA (PMID 38995820)
- [Flame Retardants results in increased abundance of 2,2',4,4'-tetrabromodiphenyl ether] which results in increased expression of SQSTM1 mRNA (PMID 38995820)
- [Flame Retardants results in increased abundance of 2,2',4,4'-tetrabromodiphenyl ether] which results in increased expression of ST13 mRNA (PMID 38995820)
- [Flame Retardants results in increased abundance of 2,2',4,4'-tetrabromodiphenyl ether] which results in increased expression of STARD5 mRNA (PMID 38995820)
- [Flame Retardants results in increased abundance of 2,2',4,4'-tetrabromodiphenyl ether] which results in increased expression of STK17B mRNA (PMID 38995820)
- [Flame Retardants results in increased abundance of 2,2',4,4'-tetrabromodiphenyl ether] which results in decreased expression of SYNPO mRNA (PMID 38995820)
- [Flame Retardants results in increased abundance of 2,2',4,4'-tetrabromodiphenyl ether] which results in decreased expression of TAS1R1 mRNA (PMID 38995820)
- [Flame Retardants results in increased abundance of 2,2',4,4'-tetrabromodiphenyl ether] which results in increased expression of TBC1D15 mRNA (PMID 38995820)
- [Flame Retardants results in increased abundance of 2,2',4,4'-tetrabromodiphenyl ether] which results in increased expression of TBC1D17 mRNA (PMID 38995820)
- [Flame Retardants results in increased abundance of 2,2',4,4'-tetrabromodiphenyl ether] which results in increased expression of TBC1D2 mRNA (PMID 38995820)
- [Flame Retardants results in increased abundance of 2,2',4,4'-tetrabromodiphenyl ether] which results in increased expression of TCIM mRNA (PMID 38995820)
- [Flame Retardants results in increased abundance of 2,2',4,4'-tetrabromodiphenyl ether] which results in decreased expression of TIMP3 mRNA (PMID 38995820)
- [Flame Retardants results in increased abundance of 2,2',4,4'-tetrabromodiphenyl ether] which results in increased expression of TINAGL1 mRNA (PMID 38995820)
- [Flame Retardants results in increased abundance of 2,2',4,4'-tetrabromodiphenyl ether] which results in decreased expression of TMEM119 mRNA (PMID 38995820)
- [Flame Retardants results in increased abundance of 2,2',4,4'-tetrabromodiphenyl ether] which results in increased expression of TMEM192 mRNA (PMID 38995820)
- [Flame Retardants results in increased abundance of 2,2',4,4'-tetrabromodiphenyl ether] which results in increased expression of TMEM199 mRNA (PMID 38995820)
- 2,2',4,4'-tetrabromodiphenyl ether inhibits the reaction [Cadmium results in increased expression of TNF protein] (PMID 37357614)
- Cadmium inhibits the reaction [2,2',4,4'-tetrabromodiphenyl ether results in increased expression of TNF protein] (PMID 37357614)
- [Flame Retardants results in increased abundance of 2,2',4,4'-tetrabromodiphenyl ether] which results in increased expression of TNFAIP2 mRNA (PMID 38995820)
- [Flame Retardants results in increased abundance of 2,2',4,4'-tetrabromodiphenyl ether] which results in decreased expression of TNFRSF1B mRNA (PMID 38995820)
- [Flame Retardants results in increased abundance of 2,2',4,4'-tetrabromodiphenyl ether] which results in decreased expression of TNKS1BP1 mRNA (PMID 38995820)
- [Flame Retardants results in increased abundance of 2,2',4,4'-tetrabromodiphenyl ether] which results in decreased expression of TNNT2 mRNA (PMID 38995820)
- [Flame Retardants results in increased abundance of 2,2',4,4'-tetrabromodiphenyl ether] which results in increased expression of TNPO2 mRNA (PMID 38995820)
- [Flame Retardants results in increased abundance of 2,2',4,4'-tetrabromodiphenyl ether] which results in decreased expression of TNRC18 mRNA (PMID 38995820)
- [Flame Retardants results in increased abundance of 2,2',4,4'-tetrabromodiphenyl ether] which results in increased expression of TOLLIP mRNA (PMID 38995820)
- [Flame Retardants results in increased abundance of 2,2',4,4'-tetrabromodiphenyl ether] which results in increased expression of TPP1 mRNA (PMID 38995820)
- troxerutin inhibits the reaction [2,2',4,4'-tetrabromodiphenyl ether results in increased expression of TRAF2 protein] (PMID 25639565)
- [Flame Retardants results in increased abundance of 2,2',4,4'-tetrabromodiphenyl ether] which results in increased expression of TRIM37 mRNA (PMID 38995820)
- [Flame Retardants results in increased abundance of 2,2',4,4'-tetrabromodiphenyl ether] which results in increased expression of TRMT1 mRNA (PMID 38995820)
- [Flame Retardants results in increased abundance of 2,2',4,4'-tetrabromodiphenyl ether] which results in increased phosphorylation of TRP53 protein (PMID 38995820)
- [Flame Retardants results in increased abundance of 2,2',4,4'-tetrabromodiphenyl ether] which results in increased expression of TSC1 mRNA (PMID 38995820)
- [Triiodothyronine co-treated with 2,2',4,4'-tetrabromodiphenyl ether] results in decreased expression of TSHB mRNA alternative form (PMID 27420076)
- [Flame Retardants results in increased abundance of 2,2',4,4'-tetrabromodiphenyl ether] which results in increased expression of TTC7B mRNA (PMID 38995820)
- [Flame Retardants results in increased abundance of 2,2',4,4'-tetrabromodiphenyl ether] which results in increased expression of UAP1L1 mRNA (PMID 38995820)
- [Flame Retardants results in increased abundance of 2,2',4,4'-tetrabromodiphenyl ether] which results in decreased expression of UGDH mRNA (PMID 38995820)
- [Flame Retardants results in increased abundance of 2,2',4,4'-tetrabromodiphenyl ether] which results in increased expression of USB1 mRNA (PMID 38995820)
- [Flame Retardants results in increased abundance of 2,2',4,4'-tetrabromodiphenyl ether] which results in decreased expression of VASN mRNA (PMID 38995820)
- [Flame Retardants results in increased abundance of 2,2',4,4'-tetrabromodiphenyl ether] which results in increased expression of VAT1 mRNA (PMID 38995820)
- [Flame Retardants results in increased abundance of 2,2',4,4'-tetrabromodiphenyl ether] which results in increased expression of VDAC2 mRNA (PMID 38995820)
- [Flame Retardants results in increased abundance of 2,2',4,4'-tetrabromodiphenyl ether] which results in decreased expression of VDR mRNA (PMID 38995820)
- [Flame Retardants results in increased abundance of 2,2',4,4'-tetrabromodiphenyl ether] which results in increased expression of VEGFB mRNA (PMID 38995820)
- [Flame Retardants results in increased abundance of 2,2',4,4'-tetrabromodiphenyl ether] which results in increased expression of VPS11 mRNA (PMID 38995820)
- [Flame Retardants results in increased abundance of 2,2',4,4'-tetrabromodiphenyl ether] which results in increased expression of VPS13C mRNA (PMID 38995820)
- [Flame Retardants results in increased abundance of 2,2',4,4'-tetrabromodiphenyl ether] which results in increased expression of VPS35 mRNA (PMID 38995820)
- [Flame Retardants results in increased abundance of 2,2',4,4'-tetrabromodiphenyl ether] which results in increased expression of WASHC2 mRNA (PMID 38995820)
- [Flame Retardants results in increased abundance of 2,2',4,4'-tetrabromodiphenyl ether] which results in increased expression of WASHC5 mRNA (PMID 38995820)
- [Flame Retardants results in increased abundance of 2,2',4,4'-tetrabromodiphenyl ether] which results in increased expression of WBP2 mRNA (PMID 38995820)
- [Flame Retardants results in increased abundance of 2,2',4,4'-tetrabromodiphenyl ether] which results in increased expression of WDR7 mRNA (PMID 38995820)
- [Flame Retardants results in increased abundance of 2,2',4,4'-tetrabromodiphenyl ether] which results in increased expression of WFDC18 mRNA (PMID 38995820)
- [Flame Retardants results in increased abundance of 2,2',4,4'-tetrabromodiphenyl ether] which results in increased expression of XPC mRNA (PMID 38995820)
- [Flame Retardants results in increased abundance of 2,2',4,4'-tetrabromodiphenyl ether] which results in increased expression of ZFAND2A mRNA (PMID 38995820)
- [Flame Retardants results in increased abundance of 2,2',4,4'-tetrabromodiphenyl ether] which results in decreased expression of ZFP36L1 mRNA (PMID 38995820)
- [Flame Retardants results in increased abundance of 2,2',4,4'-tetrabromodiphenyl ether] which results in increased expression of ZFP622 mRNA (PMID 38995820)
- [Flame Retardants results in increased abundance of 2,2',4,4'-tetrabromodiphenyl ether] which results in increased expression of ZFP655 mRNA (PMID 38995820)
- [Flame Retardants results in increased abundance of 2,2',4,4'-tetrabromodiphenyl ether] which results in increased expression of ZFP979 mRNA (PMID 38995820)
- [Flame Retardants results in increased abundance of 2,2',4,4'-tetrabromodiphenyl ether] which results in increased expression of ZFP982 mRNA (PMID 38995820)
- [Flame Retardants results in increased abundance of 2,2',4,4'-tetrabromodiphenyl ether] which results in increased expression of ZFP984 mRNA (PMID 38995820)
- [Flame Retardants results in increased abundance of 2,2',4,4'-tetrabromodiphenyl ether] which results in increased expression of ZXDC mRNA (PMID 38995820)

Effects on cell and tissue processes:
- 2,2',4,4'-tetrabromodiphenyl ether results in increased activation of protein kinase B activity, in Liver (PMID 29264491)
- 2,2',4,4'-tetrabromodiphenyl ether results in decreased alkaline phosphatase activity, in Embryonic Stem Cells, Cell Line (PMID 34547414)
- 2,2',4,4'-tetrabromodiphenyl ether results in increased apoptotic process, in Liver, Hepatocytes (PMID 25639565)
- 2,2',4,4'-tetrabromodiphenyl ether results in increased apoptotic process, in Cerebellum, Granulosa Cells, Cells, Cultured (PMID 25797475)
- 2,2',4,4'-tetrabromodiphenyl ether results in increased apoptotic process, in Peritoneum, Macrophages, Cells, Cultured (PMID 25462306)
- 2,2',4,4'-tetrabromodiphenyl ether results in increased apoptotic process, in Embryonic Stem Cells, Cell Line (PMID 34547414)
- epoxomicin inhibits the reaction [troxerutin inhibits the reaction [2,2',4,4'-tetrabromodiphenyl ether results in increased apoptotic process]], in Liver (PMID 25639565)
- GCLM protein affects the reaction [2,2',4,4'-tetrabromodiphenyl ether results in increased apoptotic process], in Cerebellum, Granulosa Cells, Cells, Cultured (PMID 25797475)
- Melatonin inhibits the reaction [2,2',4,4'-tetrabromodiphenyl ether results in increased apoptotic process], in Cerebellum, Granulosa Cells, Cells, Cultured (PMID 25797475)
- S-ethyl glutathione inhibits the reaction [2,2',4,4'-tetrabromodiphenyl ether results in increased apoptotic process], in Cerebellum, Granulosa Cells, Cells, Cultured (PMID 25797475)
- troxerutin inhibits the reaction [2,2',4,4'-tetrabromodiphenyl ether results in increased apoptotic process], in Liver, Hepatocytes (PMID 25639565)
- 2,2',4,4'-tetrabromodiphenyl ether results in increased arabinose biosynthetic process, in Feces (PMID 29523931)
- Dietary Fats inhibits the reaction [2,2',4,4'-tetrabromodiphenyl ether results in increased arabinose biosynthetic process], in Feces (PMID 29523931)
- 2,2',4,4'-tetrabromodiphenyl ether results in increased bile acid biosynthetic process, in Feces (PMID 29523931)
- [Dietary Fats co-treated with 2,2',4,4'-tetrabromodiphenyl ether] results in increased bile acid biosynthetic process, in Feces (PMID 29523931)
- 2,2',4,4'-tetrabromodiphenyl ether results in decreased cartilage development, in Fetus, Limb Buds (PMID 30561715)
- 1,2-bis(2-aminophenoxy)ethane N,N,N',N'-tetraacetic acid acetoxymethyl ester inhibits the reaction [2,2',4,4'-tetrabromodiphenyl ether results in increased cell death], in Cerebellum, Neurons, Cells, Cultured (PMID 26640238)
- 2,2',4,4'-tetrabromodiphenyl ether results in increased cell death, in Cerebellum, Neurons, Cells, Cultured (PMID 26640238)
- 2,3-dioxo-6-nitro-7-sulfamoylbenzo(f)quinoxaline affects the reaction [2,2',4,4'-tetrabromodiphenyl ether results in increased cell death], in Cerebellum, Neurons, Cells, Cultured (PMID 26640238)
- Dizocilpine Maleate inhibits the reaction [2,2',4,4'-tetrabromodiphenyl ether results in increased cell death], in Cerebellum, Neurons, Cells, Cultured (PMID 26640238)
- 2,2',4,4'-tetrabromodiphenyl ether results in decreased cell population proliferation, in Cerebellum, Granulosa Cells, Cells, Cultured (PMID 25797475)
- GCLM protein affects the reaction [2,2',4,4'-tetrabromodiphenyl ether results in decreased cell population proliferation], in Cerebellum, Granulosa Cells, Cells, Cultured (PMID 25797475)
- Melatonin inhibits the reaction [2,2',4,4'-tetrabromodiphenyl ether results in decreased cell population proliferation], in Cerebellum, Granulosa Cells, Cells, Cultured (PMID 25797475)
- S-ethyl glutathione inhibits the reaction [2,2',4,4'-tetrabromodiphenyl ether results in decreased cell population proliferation], in Cerebellum, Granulosa Cells, Cells, Cultured (PMID 25797475)
- 2,2',4,4'-tetrabromodiphenyl ether affects cellular calcium ion homeostasis, in Cerebellum, Neurons, Cells, Cultured (PMID 26640238)
- 2,3-dioxo-6-nitro-7-sulfamoylbenzo(f)quinoxaline inhibits the reaction [2,2',4,4'-tetrabromodiphenyl ether affects cellular calcium ion homeostasis], in Cerebellum, Neurons, Cells, Cultured (PMID 26640238)
- Dizocilpine Maleate inhibits the reaction [2,2',4,4'-tetrabromodiphenyl ether affects cellular calcium ion homeostasis], in Cerebellum, Neurons, Cells, Cultured (PMID 26640238)
- 2,2',4,4'-tetrabromodiphenyl ether results in decreased cellular metabolic process, in Embryonic Stem Cells, Cell Line (PMID 34547414)
- [Dietary Fats co-treated with 2,2',4,4'-tetrabromodiphenyl ether] results in increased choline biosynthetic process, in Feces (PMID 29523931)
- 2,2',4,4'-tetrabromodiphenyl ether affects creatinine metabolic process, in Urine (PMID 37357614)
- [2,2',4,4'-tetrabromodiphenyl ether affects creatinine metabolic process] which results in increased abundance of Creatinine, in Urine (PMID 37357614)
- 2,2',4,4'-tetrabromodiphenyl ether promotes the reaction [[Cadmium affects creatinine metabolic process] which results in increased abundance of Creatinine], in Urine (PMID 37357614)
- Cadmium promotes the reaction [[2,2',4,4'-tetrabromodiphenyl ether affects creatinine metabolic process] which results in increased abundance of Creatinine], in Urine (PMID 37357614)
- 2,2',4,4'-tetrabromodiphenyl ether results in decreased embryonic digit morphogenesis, in Fetus, Limb Buds (PMID 30561715)
- 2,2',4,4'-tetrabromodiphenyl ether results in decreased embryonic forelimb morphogenesis, in Fetus, Radius, Ulna (PMID 30561715)
- 2,2',4,4'-tetrabromodiphenyl ether affects fatty acid catabolic process, in Liver (PMID 38040069)
- [2,2',4,4'-tetrabromodiphenyl ether results in decreased expression of PPARA mRNA] which results in decreased fatty acid catabolic process, in Liver (PMID 38040069)
- 2,2',4,4'-tetrabromodiphenyl ether affects fatty acid elongation, in Liver (PMID 38040069)
- 2,2',4,4'-tetrabromodiphenyl ether results in increased galactose biosynthetic process, in Feces (PMID 29523931)
- Dietary Fats inhibits the reaction [2,2',4,4'-tetrabromodiphenyl ether results in increased galactose biosynthetic process], in Feces (PMID 29523931)
- 2,2',4,4'-tetrabromodiphenyl ether results in increased gluconeogenesis, in Feces (PMID 29523931)
- Dietary Fats inhibits the reaction [2,2',4,4'-tetrabromodiphenyl ether results in increased gluconeogenesis], in Feces (PMID 29523931)
- 2,2',4,4'-tetrabromodiphenyl ether affects glucose homeostasis, in 3T3-L1 Cells (PMID 24559133)
- [2,2',4,4'-tetrabromodiphenyl ether co-treated with Dietary Fats] affects glucose homeostasis (PMID 29523931)
- 2,2',4,4'-tetrabromodiphenyl ether results in increased glutamate secretion, in Cerebellum, Neurons, Cells, Cultured (PMID 26640238)
- [Dietary Fats co-treated with 2,2',4,4'-tetrabromodiphenyl ether] results in increased glutamine biosynthetic process, in Serum (PMID 29523931)
- 2,2',4,4'-tetrabromodiphenyl ether results in decreased glutathione biosynthetic process, in Liver (PMID 25639565)
- 2,2',4,4'-tetrabromodiphenyl ether results in decreased glutathione biosynthetic process, in Peritoneum, Macrophages, Cells, Cultured (PMID 25462306)
- troxerutin inhibits the reaction [2,2',4,4'-tetrabromodiphenyl ether results in decreased glutathione biosynthetic process], in Liver (PMID 25639565)
- 2,2',4,4'-tetrabromodiphenyl ether affects glycerophospholipid metabolic process, in Liver (PMID 38040069)
- 2,2',4,4'-tetrabromodiphenyl ether results in increased glycine biosynthetic process, in Feces (PMID 29523931)
- 2,2',4,4'-tetrabromodiphenyl ether affects host-mediated regulation of intestinal microbiota composition, in Gastrointestinal Tract (PMID 29523931)
- 2,2',4,4'-tetrabromodiphenyl ether affects host-mediated regulation of intestinal microbiota composition, in Feces (PMID 33078840)
- [Dietary Fats co-treated with 2,2',4,4'-tetrabromodiphenyl ether] affects host-mediated regulation of intestinal microbiota composition, in Gastrointestinal Tract (PMID 29523931)
- [Dietary Fats co-treated with 2,2',4,4'-tetrabromodiphenyl ether] results in increased isoleucine biosynthetic process, in Serum (PMID 29523931)
- [Dietary Fats co-treated with 2,2',4,4'-tetrabromodiphenyl ether] results in increased lactate biosynthetic process, in Serum (PMID 29523931)
- 2,2',4,4'-tetrabromodiphenyl ether results in increased L-alanine:2-oxoglutarate aminotransferase activity, in Blood, Serum (PMID 38040069)
- [Cadmium co-treated with 2,2',4,4'-tetrabromodiphenyl ether] results in increased leukocyte migration involved in inflammatory response, in Kidney (PMID 37357614)
- 1,2-bis(2-aminophenoxy)ethane N,N,N',N'-tetraacetic acid acetoxymethyl ester inhibits the reaction [2,2',4,4'-tetrabromodiphenyl ether results in increased lipid catabolic process], in Cerebellum, Neurons, Cells, Cultured (PMID 26640238)
- 2,2',4,4'-tetrabromodiphenyl ether results in increased lipid catabolic process, in Liver (PMID 25639565, 25797475)
- 2,2',4,4'-tetrabromodiphenyl ether results in increased lipid catabolic process, in Cerebellum, Neurons, Cells, Cultured (PMID 26640238)
- 2,2',4,4'-tetrabromodiphenyl ether results in increased lipid catabolic process, in Cerebellum, Granulosa Cells, Cells, Cultured (PMID 25797475)
- 2,2',4,4'-tetrabromodiphenyl ether results in increased lipid catabolic process, in Cerebellum (PMID 25797475)
- 2,3-dioxo-6-nitro-7-sulfamoylbenzo(f)quinoxaline inhibits the reaction [2,2',4,4'-tetrabromodiphenyl ether results in increased lipid catabolic process], in Cerebellum, Neurons, Cells, Cultured (PMID 26640238)
- Dizocilpine Maleate inhibits the reaction [2,2',4,4'-tetrabromodiphenyl ether results in increased lipid catabolic process], in Cerebellum, Neurons, Cells, Cultured (PMID 26640238)
- GCLM protein affects the reaction [2,2',4,4'-tetrabromodiphenyl ether results in increased lipid catabolic process], in Cerebellum, Neurons (PMID 25797475)
- GCLM protein affects the reaction [2,2',4,4'-tetrabromodiphenyl ether results in increased lipid catabolic process], in Cerebellum (PMID 25797475)
- GCLM protein affects the reaction [2,2',4,4'-tetrabromodiphenyl ether results in increased lipid catabolic process], in Liver (PMID 25797475)
- troxerutin inhibits the reaction [2,2',4,4'-tetrabromodiphenyl ether results in increased lipid catabolic process], in Liver (PMID 25639565)
- 2,2',4,4'-tetrabromodiphenyl ether results in increased lipid droplet formation, in Liver (PMID 30294300)
- 2,2',4,4'-tetrabromodiphenyl ether results in decreased lipid homeostasis, in Liver (PMID 38040069)
- [2,2',4,4'-tetrabromodiphenyl ether co-treated with Ceruletide] results in increased macrophage activation involved in immune response, in Pancreas, Macrophages (PMID 38407484)
- 2,2',4,4'-tetrabromodiphenyl ether results in decreased methionine biosynthetic process, in Feces (PMID 29523931)
- [2,2',4,4'-tetrabromodiphenyl ether results in decreased expression of PPARA mRNA] which results in increased negative regulation of fatty acid beta-oxidation, in Liver (PMID 38040069)
- 2,2',4,4'-tetrabromodiphenyl ether results in increased negative regulation of fatty acid beta-oxidation, in Liver (PMID 38040069)
- [Flame Retardants results in increased abundance of 2,2',4,4'-tetrabromodiphenyl ether] which results in increased neuron apoptotic process, in Hippocampus, Neurons, Cell Line (PMID 38995820)
- [Dietary Fats co-treated with 2,2',4,4'-tetrabromodiphenyl ether] results in increased ornithine biosynthetic process, in Serum (PMID 29523931)
- 2,2',4,4'-tetrabromodiphenyl ether results in decreased phagocytosis, in Peritoneum, Macrophages, Cells, Cultured (PMID 25462306)
- 2,2',4,4'-tetrabromodiphenyl ether results in increased positive regulation of apoptotic process, in Pancreas, Acinar Cells, Cells, Cultured (PMID 38407484)
- Ceruletide promotes the reaction [2,2',4,4'-tetrabromodiphenyl ether results in increased positive regulation of apoptotic process], in Pancreas, Acinar Cells, Cells, Cultured (PMID 38407484)
- [Flame Retardants results in increased abundance of 2,2',4,4'-tetrabromodiphenyl ether] which results in increased positive regulation of autophagosome assembly, in Hippocampus, Neurons, Cell Line (PMID 38995820)
- 3-methyladenine inhibits the reaction [[Flame Retardants results in increased abundance of 2,2',4,4'-tetrabromodiphenyl ether] which results in increased positive regulation of autophagy], in Hippocampus, Neurons, Cell Line (PMID 38995820)
- [Flame Retardants results in increased abundance of 2,2',4,4'-tetrabromodiphenyl ether] which results in increased positive regulation of autophagy, in Hippocampus, Neurons, Cell Line (PMID 38995820)
- 2,2',4,4'-tetrabromodiphenyl ether results in increased positive regulation of cholesterol biosynthetic process, in Blood, Serum (PMID 38040069)
- 2,2',4,4'-tetrabromodiphenyl ether results in increased positive regulation of fat cell differentiation, in 3T3-L1 Cells (PMID 24559133)
- [[[2,2',4,4'-tetrabromodiphenyl ether results in increased expression of CD36 protein] which results in increased activity of AHR protein] which results in increased activity of PPARG protein] which results in increased positive regulation of fatty acid transport, in Liver (PMID 38040069)
- [2,2',4,4'-tetrabromodiphenyl ether results in increased expression of CD36 protein] which results in increased positive regulation of fatty acid transport, in Liver (PMID 38040069)
- 2,2',4,4'-tetrabromodiphenyl ether results in increased positive regulation of fatty acid transport, in Liver (PMID 38040069)
- 2,2',4,4'-tetrabromodiphenyl ether results in increased positive regulation of macrophage apoptotic process, in Bone Marrow, Macrophages, Cells, Cultured (PMID 38407484)
- [2,2',4,4'-tetrabromodiphenyl ether results in increased positive regulation of reactive oxygen species biosynthetic process] which results in increased abundance of Reactive Oxygen Species, in Leydig Cells, Cell Line, Tumor (PMID 35135005)
- 2,2',4,4'-tetrabromodiphenyl ether results in increased positive regulation of TORC1 signaling, in Liver (PMID 29264491)
- 2,2',4,4'-tetrabromodiphenyl ether results in increased positive regulation of TORC2 signaling, in Liver (PMID 29264491)
- 2,2',4,4'-tetrabromodiphenyl ether results in increased positive regulation of triglyceride biosynthetic process, in Blood, Serum (PMID 38040069)
- 2,2',4,4'-tetrabromodiphenyl ether results in increased protein oxidation, in Cerebellum (PMID 25797475)
- 2,2',4,4'-tetrabromodiphenyl ether results in increased protein oxidation, in Liver (PMID 25797475)
- GCLM protein affects the reaction [2,2',4,4'-tetrabromodiphenyl ether results in increased protein oxidation], in Cerebellum (PMID 25797475)
- GCLM protein affects the reaction [2,2',4,4'-tetrabromodiphenyl ether results in increased protein oxidation], in Liver (PMID 25797475)
- 2,2',4,4'-tetrabromodiphenyl ether results in increased protein ubiquitination, in Liver (PMID 25639565)
- troxerutin inhibits the reaction [2,2',4,4'-tetrabromodiphenyl ether results in increased protein ubiquitination], in Liver (PMID 25639565)
- [Dietary Fats co-treated with 2,2',4,4'-tetrabromodiphenyl ether] results in increased pyruvate biosynthetic process, in Serum (PMID 29523931)
- 1,2-bis(2-aminophenoxy)ethane N,N,N',N'-tetraacetic acid acetoxymethyl ester inhibits the reaction [2,2',4,4'-tetrabromodiphenyl ether results in increased reactive oxygen species biosynthetic process], in Cerebellum, Neurons, Cells, Cultured (PMID 26640238)
- 2,2',4,4'-tetrabromodiphenyl ether results in increased reactive oxygen species biosynthetic process, in Cerebellum, Neurons, Cells, Cultured (PMID 26640238)
- 2,2',4,4'-tetrabromodiphenyl ether results in increased reactive oxygen species biosynthetic process, in Cerebellum, Granulosa Cells, Cells, Cultured (PMID 25797475)
- 2,2',4,4'-tetrabromodiphenyl ether results in increased reactive oxygen species biosynthetic process, in Peritoneum, Macrophages, Cells, Cultured (PMID 25462306)
- 2,3-dioxo-6-nitro-7-sulfamoylbenzo(f)quinoxaline inhibits the reaction [2,2',4,4'-tetrabromodiphenyl ether results in increased reactive oxygen species biosynthetic process], in Cerebellum, Neurons, Cells, Cultured (PMID 26640238)
- Dizocilpine Maleate inhibits the reaction [2,2',4,4'-tetrabromodiphenyl ether results in increased reactive oxygen species biosynthetic process], in Cerebellum, Neurons, Cells, Cultured (PMID 26640238)
- GCLM protein affects the reaction [2,2',4,4'-tetrabromodiphenyl ether results in increased reactive oxygen species biosynthetic process], in Cerebellum, Neurons (PMID 25797475)
- 2,2',4,4'-tetrabromodiphenyl ether results in increased reactive oxygen species metabolic process, in Liver (PMID 25639565)
- troxerutin inhibits the reaction [2,2',4,4'-tetrabromodiphenyl ether results in increased reactive oxygen species metabolic process], in Liver (PMID 25639565)
- 2,2',4,4'-tetrabromodiphenyl ether affects regulation of bile acid metabolic process, in Liver (PMID 33078840)
- 2,2',4,4'-tetrabromodiphenyl ether affects regulation of bile acid metabolic process, in Feces (PMID 33078840)
- [2,2',4,4'-tetrabromodiphenyl ether co-treated with Ceruletide] results in increased regulation of connective tissue replacement involved in inflammatory response wound healing, in Pancreas (PMID 38407484)
- 2,2',4,4'-tetrabromodiphenyl ether affects regulation of lipid metabolic process, in Liver (PMID 30294300)
- [2,2',4,4'-tetrabromodiphenyl ether affects regulation of lipid metabolic process] which results in decreased abundance of Triglycerides, in Blood (PMID 30294300)
- [2,2',4,4'-tetrabromodiphenyl ether affects regulation of lipid metabolic process] which results in increased abundance of Triglycerides, in Liver (PMID 30294300)
- 2,2',4,4'-tetrabromodiphenyl ether affects regulation of macrophage activation, in Bone Marrow, Macrophages, Cells, Cultured (PMID 38407484)
- 2,2',4,4'-tetrabromodiphenyl ether affects regulation of peroxisome proliferator activated receptor signaling pathway, in Liver (PMID 38040069)
- 2,2',4,4'-tetrabromodiphenyl ether results in increased taurine biosynthetic process, in Feces (PMID 29523931)
- 2,2',4,4'-tetrabromodiphenyl ether results in decreased triglyceride homeostasis, in Blood (PMID 29264491)
- [2,2',4,4'-tetrabromodiphenyl ether results in decreased triglyceride homeostasis] which results in increased abundance of Triglycerides, in Blood (PMID 29264491)
